A compound

Properties:
* Formula: C2H6S2
* Exact mass: 93.9911
* Mol weight: 94.20

Reactions:
* 2 Methanethiol + NAD+ <=> this compound + NADH + H+ (R12457, EC 1.8.1.21)

The compound described above: Dimethyl disulfide
KEGG compound C08371
Also called: Methyl disulfide

Cross-references:
* CAS: 624-92-0
* PubChem: 10567
* KNApSAcK: C00001245
* NIKKAJI: J1.683G
